Metabolic pathway of amitriptyline
A Study on CYP2C19 and CYP2D6 Polymorphic Effects on Pharmacokinetics and Pharmacodynamics of Amitriptyline in Healthy Koreans. S Ryu, et al. Clin Transl Sci. 2017 Mar;10(2):93-101. PMC5355968, F1
